AMP biosynthesis via de novo pathway in Thermococcus kodakarensis (strain ATCC BAA-918 / JCM 12380 / KOD1) (Pyrococcus kodakaraensis (strain KOD1))

Class: Purine metabolism

Sub-pathway: AMP from IMP
Step 1 of 2: Adenylosuccinate synthetase, gene purA (TK1002), UniProt Q5JIE6, EC 6.3.4.4
  IMP + L-aspartate + GTP = N(6)-(1,2-dicarboxyethyl)-AMP + GDP + phosphate + 2 H(+) [RHEA:15753]
  Cofactors: Mg(2+)
  Location: Cytoplasm
  Function: Plays an important role in the de novo pathway of purine nucleotide biosynthesis. Catalyzes the first committed step in the biosynthesis of AMP from IMP.
  Evidence for the pathway: by sequence model
